Automatic matches of the figure's words to Homo sapiens gene names (unchecked): LIMK1

Caption: TGF-β signaling pathway. YAP/TAZ are mechanoregulators of TGF-β-SMAD signaling. YAP/TAZ, yes-associated protein/transcriptional coactivator with PDZ-binding motif; ROCK, Rho-associated coiled-coil containing protein kinase; MCC, MCC regulator of Wnt signaling pathway; LIMK, LIM domain kinase; F-actin, filamentous actin; RhoA, Ras Homolog Family Member A; mDia, mammalian diaphanous.
Paper: Regulation and mechanism of YAP/TAZ in the mechanical microenvironment of stem cells. Ying Li, et al. Mol Med Rep. 2021 Jul;24(1):506. PMC8134874, F5
Pathway figure: Regulation and mechanism of YAP/TAZ in the mechanical microenvironment of stem cells
